Pathway figure: Proteomic workflow for the investigation of molecular determinants of acquired resistance to cetuximab
Paper: Macrophage Migration Inhibitory Factor Is a Molecular Determinant of the Anti-EGFR Monoclonal Antibody Cetuximab Resistance in Human Colorectal Cancer Cells. Rosita Russo, et al. Cancers (Basel). 2019 Oct;11(10):1430. PMC6826402, Figure 1
Candidate Homo sapiens genes, from OCR of the figure and alias matching: SRI, LDHA, CRK, FLNB, VASP, PXN, LPP, EGFR, SRC, ATXN2, EPHB2, CDCA2, SDCBP, ARF4, S100A2, HLA-DRB1, JUP, AHNAK, DSG2, RELA, DSP, MPRIP, LSR, CSK, ACTR2, ALDOA, AIC, RPLP0

Caption: (A) Proteomic workflow for the investigation of molecular determinants of acquired resistance to cetuximab. For Tandem Mass Tag (TMT) isobaric labelling, proteins have been extracted from sensitive and cetuximab-resistant GEO cells, digested into peptides and labelled with TMT isobaric stable isotope tags. After mixing, in MS1, the peptides appear as a single precursor. When fragmented during MS2, in addition to the normal fragment ions, the reporter regions dissociate to produce ion signals which provide accurate quantitative information regarding the relative amount of the peptide in the samples. (B) Protein interaction network including a subset of proteins identified in GEO colon cancer cells mapping on EGFR1 pathway. Proteins mapping on EGFR1 pathway were identified in both sensitive and cetuximab-resistant GEO cell lines by performing an enrichment analysis against the human cancer and immune signaling pathways “NetPath” (). These proteins were then mapped on the EGFR1 interaction network by the FunRich software. Up- and down-regulated proteins are colored in red and green, respectively. Proteins identified in both sensitive and cancer-resistant GEO cells by LC-MS/MS with no changes in their expression levels are reported in blue. For the network construction clusters with more than two nodes were only included. Interactions from outside the experimental dataset were excluded from the network. Molecules are named according to Funrich software.
